importin-5
KEGG ortholog K20222
Symbol: IPO5, KPNB3, RANBP5

Pathways
Nucleocytoplasmic transport (map03013)

Functional classification
KEGG Orthology (KO) > Brite Hierarchies > Protein families: genetic information processing > Ribosome biogenesis
Ribosome biogenesis > Eukaryotic type > Pre-40S particles > Export and cytoplasmic maturation factors
Ribosome biogenesis > Eukaryotic type > Pre-60S particles > Export and cytoplasmic maturation factors

Genes in model organisms
Homo sapiens (human): IPO5
Mus musculus (house mouse): Ipo5
Drosophila melanogaster (fruit fly): Karybeta3
Caenorhabditis elegans (nematode): imb-3
Saccharomyces cerevisiae (budding yeast): PSE1
Arabidopsis thaliana (thale cress): emb2734
Rattus norvegicus (rat): Ipo5
Danio rerio (zebrafish): ipo5
Schizosaccharomyces pombe (fission yeast): sal3
Oryza sativa japonica (Japanese rice): 4333825, 4343696

Cross-references
COG: COG5215
GO: 0008139 0031267
TC: 1.I.1

References
Deane R et al. Ran-binding protein 5 (RanBP5) is related to the nuclear transport factor importin-beta but interacts differently with RanBP1. Mol Cell Biol 17:5087-96 (1997) PMID:9271386
